# AICDA (activation induced cytidine deaminase)

Organism: Homo sapiens
Source: CollecTRI2
Regulator class: candidate transcription cofactor
Content: signed links from curated resources and from text mining of abstracts (ExTRI2); counts in brackets are statements of an increase or a decrease

Activated targets (46):
- BDNF (brain derived neurotrophic factor): ExTRI2; PMID 25041363
- AKT1 (AKT serine/threonine kinase 1): ExTRI2; PMID 35740609
- CXCL12 (C-X-C motif chemokine ligand 12): ExTRI2 (2 up, 0 down); PMID 38162032
- PTGER2 (prostaglandin E receptor 2): ExTRI2; PMID 20921530
- TNFRSF8 (TNF receptor superfamily member 8): ExTRI2; PMID 16439679
- TCF3 (transcription factor 3): ExTRI2; PMID 34260910, 16439679
- POU5F1 (POU class 5 homeobox 1): ExTRI2 (3 up, 0 down); PMID 20027182, 20394066, 23554223
- MYC (MYC proto-oncogene, bHLH transcription factor): ExTRI2 (11 up, 1 down); PMID 18242508, 18242516, 25339658, 29122947, 17404578, 21383964, 18306229, 37926284 and 12 more
- NCF1 (neutrophil cytosolic factor 1): ExTRI2; PMID 18476538
- IGLL5 (immunoglobulin lambda like polypeptide 5): ExTRI2; PMID 26638776, 22956489, 17338181
- IL6 (interleukin 6): ExTRI2; PMID 30095974
- ORM1 (orosomucoid 1): ExTRI2; PMID 18476538
- KITLG (KIT ligand): ExTRI2 (2 up, 0 down); PMID 33589683
- ATM (ATM serine/threonine kinase): ExTRI2; PMID 15767564, 20864035
- MLLT3 (MLLT3 super elongation complex subunit): ExTRI2 (2 up, 0 down); PMID 25130479
- CD79A (CD79a molecule): ExTRI2 (2 up, 0 down); PMID 25849121, 34332207
- ADGRE1 (adhesion G protein-coupled receptor E1): ExTRI2; PMID 24695324
- IFNG (interferon gamma): ExTRI2; PMID 29321370
- CD14 (CD14 molecule): ExTRI2; PMID 18476538
- TNFRSF13C (TNF receptor superfamily member 13C): ExTRI2; PMID 37253865
- ITGAM (integrin subunit alpha M): ExTRI2; PMID 18476538
- EGFR (epidermal growth factor receptor): ExTRI2; PMID 30333118
- CLDN1 (claudin 1): ExTRI2; PMID 36713378
- NANOG (Nanog homeobox): ExTRI2 (2 up, 0 down); PMID 20027182, 20394066
- TP53 (tumor protein p53): ExTRI2 (5 up, 0 down); PMID 22737274, 22742976, 17066440, 18691581, 17401375, 20878190, 24145719, 25645925 and 10 more
- MUC1 (mucin 1, cell surface associated): ExTRI2; PMID 36713378
- STAT3 (signal transducer and activator of transcription 3): ExTRI2; PMID 33029541
- CDKN1A (cyclin dependent kinase inhibitor 1A): ExTRI2 (2 up, 1 down); PMID 18476538, 24457556, 20876806, 21288574
- IRF4 (interferon regulatory factor 4): ExTRI2; PMID 26276871
- CD79B (CD79b molecule): ExTRI2; PMID 19966290
- PAX5 (paired box 5): ExTRI2; PMID 23820005, 20876806
- MUC17 (mucin 17, cell surface associated): ExTRI2; PMID 36713378
- MMP9 (matrix metallopeptidase 9): ExTRI2; PMID 30095974
- DCTN6 (dynactin subunit 6): ExTRI2; PMID 18476538
- JUNB (JunB proto-oncogene, AP-1 transcription factor subunit): ExTRI2; PMID 16439679
- GDF9 (growth differentiation factor 9): ExTRI2; PMID 33589683
- IL12B (interleukin 12B): ExTRI2; PMID 32941525
- CCR5 (C-C motif chemokine receptor 5): ExTRI2; PMID 36456685
- APOA1 (apolipoprotein A1): ExTRI2 (2 up, 0 down); PMID 8626539
- CACNA1E (calcium voltage-gated channel subunit alpha1 E): ExTRI2; PMID 32814116
- YWHAG (tyrosine 3-monooxygenase/tryptophan 5-monooxygenase activation protein gamma): ExTRI2; PMID 23851690
- IL10 (interleukin 10): ExTRI2; PMID 28972092
- CXCL13 (C-X-C motif chemokine ligand 13): ExTRI2; PMID 36456685
- TBX21 (T-box transcription factor 21): ExTRI2; PMID 29321370
- AHI1 (Abelson helper integration site 1): ExTRI2; PMID 23133680
- CDH2 (cadherin 2): ExTRI2; PMID 24351917

Repressed targets (22):
- BCL6 (BCL6 transcription repressor): ExTRI2 (0 up, 4 down); PMID 32062068, 25860234, 22962683, 23476051, 17363577, 12818155
- BLNK (B cell linker): ExTRI2; PMID 20876806
- CCND1 (cyclin D1): ExTRI2; PMID 18476538, 20158866
- CD200 (CD200 molecule): ExTRI2; PMID 20404277
- CRLF2 (cytokine receptor like factor 2): ExTRI2; PMID 37790327
- CSF1 (colony stimulating factor 1): ExTRI2; PMID 32941525
- CXCR3 (C-X-C motif chemokine receptor 3): ExTRI2; PMID 15663561
- DDX3X (DEAD-box helicase 3 X-linked): ExTRI2; PMID 36048256
- DNMT1 (DNA methyltransferase 1): ExTRI2 (1 up, 1 down); PMID 37300695, 18476538
- DNMT3B (DNA methyltransferase 3 beta): ExTRI2; PMID 18476538
- IGHD (immunoglobulin heavy constant delta): ExTRI2 (1 up, 1 down); PMID 28535205, 22843687, 30946744, 30904131, 31042474, 24734031, 22539552, 36542058 and 5 more
- IL1A (interleukin 1 alpha): ExTRI2; PMID 32941525
- IL9R (interleukin 9 receptor): ExTRI2; PMID 34957890
- KMT2A (lysine methyltransferase 2A): ExTRI2 (2 up, 1 down); PMID 25130479, 28626219
- LEF1 (lymphoid enhancer binding factor 1): ExTRI2; PMID 34957890
- MAPK1 (mitogen-activated protein kinase 1): ExTRI2; PMID 32606947
- PIM1 (Pim-1 proto-oncogene, serine/threonine kinase): ExTRI2 (1 up, 1 down); PMID 37300695, 17404578, 15767564, 18273020
- RASSF6 (Ras association domain family member 6): ExTRI2 (0 up, 2 down); PMID 23363221
- RHOH (ras homolog family member H): ExTRI2; PMID 20876806, 17363577, 18273020
- SMAD1 (SMAD family member 1): ExTRI2; PMID 36042317
- TOP1 (DNA topoisomerase I): ExTRI2 (2 up, 6 down); PMID 37094168, 20018730
- UHRF1 (ubiquitin like with PHD and ring finger domains 1): ExTRI2; PMID 28147265

Targets with no sign in the literature, given a positive sign by the database's default rules (38):
- CUX1 (cut like homeobox 1): ExTRI2; PMID 22308462
- SNHG3 (small nucleolar RNA host gene 3): ExTRI2; PMID 22308462, 22843687
- MBD4 (methyl-CpG binding domain 4, DNA glycosylase): ExTRI2; PMID 12574322
- CDKN2B (cyclin dependent kinase inhibitor 2B): ExTRI2; PMID 20637757, 17485517
- CFH (complement factor H): ExTRI2; PMID 30996586
- MLH1 (mutL homolog 1): ExTRI2; PMID 15940670
- ERAP2 (endoplasmic reticulum aminopeptidase 2): ExTRI2; PMID 27829666
- USP22 (ubiquitin specific peptidase 22): ExTRI2; PMID 27160905
- EBF1 (EBF transcription factor 1): ExTRI2; PMID 18273020
- H2AX (H2A.X variant histone): ExTRI2; PMID 18273020
- BCL11A (BCL11 transcription factor A): ExTRI2; PMID 21255732
- CCL22 (C-C motif chemokine ligand 22): ExTRI2; PMID 16439679
- BCL7A (BAF chromatin remodeling complex subunit BCL7A): ExTRI2; PMID 22308462
- CDKN2A (cyclin dependent kinase inhibitor 2A): ExTRI2; PMID 20637757, 18306229
- ENY2 (ENY2 transcription and export complex 2 subunit): ExTRI2; PMID 27160905
- CA5B (carbonic anhydrase 5B): ExTRI2; PMID 15750602
- POLH (DNA polymerase eta): ExTRI2; PMID 33603748
- APOB (apolipoprotein B): ExTRI2; PMID 10373455, 19389408, 16687409, 25902538, 33094286
- ERAP1 (endoplasmic reticulum aminopeptidase 1): ExTRI2; PMID 27829666
- TGFBR2 (transforming growth factor beta receptor 2): ExTRI2; PMID 15767564
- FANCA (FA complementation group A): ExTRI2; PMID 30357811
- ACSM3 (acyl-CoA synthetase medium chain family member 3): ExTRI2; PMID 20729863
- KLF4 (KLF transcription factor 4): ExTRI2; PMID 24695324
- MALAT1 (metastasis associated lung adenocarcinoma transcript 1): ExTRI2; PMID 22308462, 22843687
- GATA1 (GATA binding protein 1): ExTRI2; PMID 28077417
- APEX2 (apurinic/apyrimidinic endodeoxyribonuclease 2): ExTRI2; PMID 24927551
- APOBEC3G (apolipoprotein B mRNA editing enzyme catalytic subunit 3G): ExTRI2; PMID 20338830
- IGHE (immunoglobulin heavy constant epsilon): ExTRI2; PMID 11544457, 21984922
- SQLE (squalene epoxidase): ExTRI2; PMID 31748270
- KRAS (KRas proto-oncogene, GTPase): ExTRI2; PMID 18781563, 15767564
- CEBPA (CCAAT enhancer binding protein alpha): ExTRI2; PMID 28077417
- POU2AF1 (POU class 2 homeobox associating factor 1): ExTRI2; PMID 18273020
- BCL2 (BCL2 apoptosis regulator): ExTRI2; PMID 29070849, 20158866, 23263985
- POLB (DNA polymerase beta): ExTRI2; PMID 17591858
- PSEN1 (presenilin 1): ExTRI2; PMID 30042426
- UNG (uracil DNA glycosylase): ExTRI2; PMID 12840068, 28039326, 18606684
- SNAI1 (snail family transcriptional repressor 1): ExTRI2; PMID 24351917
- ATXN7 (ataxin 7): ExTRI2; PMID 27160905
